Organism: Homo sapiens
Source: miRTarBase
Content: experimentally tested microRNA to target interactions; genes are those of the organism named

Weak evidence from HITS-CLIP, PMID 19536157 (7):
ADAP2, AKR7A2, CDIPT, CYP3A5, LETM2, NUP93, SPECC1

Weak evidence from HITS-CLIP, PMID 21572407 (8):
PCNX2 C1RL ESYT2 GMPS FPGS TIPE1 DNAJC18 TUBD1

Weak evidence from HITS-CLIP, PMID 23313552 (58):
- ABCG8 (ATP binding cassette subfamily G member 8)
- ANKS4B (ankyrin repeat and sterile alpha motif domain containing 4B)
- AP3B2 (adaptor related protein complex 3 subunit beta 2)
- APEX2 (apurinic/apyrimidinic endodeoxyribonuclease 2)
- ASB16 (ankyrin repeat and SOCS box containing 16)
- ATP1B3 (ATPase Na+/K+ transporting subunit beta 3)
- CACNG8 (calcium voltage-gated channel auxiliary subunit gamma 8)
- CCS (copper chaperone for superoxide dismutase)
- CLPX (caseinolytic mitochondrial matrix peptidase chaperone subunit X)
- CXorf38 (chromosome X open reading frame 38)
- DNAJB4 (DnaJ heat shock protein family (Hsp40) member B4)
- ERVV-1 (endogenous retrovirus group V member 1, envelope)
- FAM241A (family with sequence similarity 241 member A)
- FANCA (FA complementation group A)
- FKBP14 (FKBP prolyl isomerase 14)
- GABPB1 (GA binding protein transcription factor subunit beta 1)
- GK5 (glycerol kinase 5)
- GPR137B (G protein-coupled receptor 137B)
- GSR (glutathione-disulfide reductase)
- GTF2H2C (GTF2H2 family member C)
- GTF2H3 (general transcription factor IIH subunit 3)
- HS3ST1 (heparan sulfate-glucosamine 3-sulfotransferase 1)
- IFIT3 (interferon induced protein with tetratricopeptide repeats 3)
- KIAA1549 (KIAA1549)
- LIMD1 (LIM domain containing 1)
- LRRD1 (leucine rich repeats and death domain containing 1)
- MOGAT1 (monoacylglycerol O-acyltransferase 1)
- NAA40 (N-alpha-acetyltransferase 40, NatD catalytic subunit)
- NSUN4 (NOP2/Sun RNA methyltransferase 4)
- OCIAD1 (OCIA domain containing 1)
- ORAI2 (ORAI calcium release-activated calcium modulator 2)
- PARD3 (par-3 family cell polarity regulator)
- PCP4L1 (Purkinje cell protein 4 like 1)
- PNPLA3 (patatin like domain 3, 1-acylglycerol-3-phosphate O-acyltransferase)
- PTGFRN (prostaglandin F2 receptor inhibitor)
- PTGIS (prostaglandin I2 synthase)
- PTPN4 (protein tyrosine phosphatase non-receptor type 4)
- QNG1 (Q-nucleotide N-glycosylase 1)
- RBM41 (RNA binding motif protein 41)
- RRP7A (ribosomal RNA processing 7 homolog A)
- RTN2 (reticulon 2)
- SELENOI (selenoprotein I)
- SH3BP5 (SH3 domain binding protein 5)
- SLC2A11 (solute carrier family 2 member 11)
- SLC35F5 (solute carrier family 35 member F5)
- TENT4B (terminal nucleotidyltransferase 4B)
- TMOD3 (tropomodulin 3)
- TNFSF14 (TNF superfamily member 14)
- TRAF3IP2 (TRAF3 interacting protein 2)
- UACA (uveal autoantigen with coiled-coil domains and ankyrin repeats)
- UBE2B (ubiquitin conjugating enzyme E2 B)
- USP15 (ubiquitin specific peptidase 15)
- WFDC6 (WAP four-disulfide core domain 6)
- ZNF347 (zinc finger protein 347)
- ZNF426 (zinc finger protein 426)
- ZNF665 (zinc finger protein 665)
- ZNF878 (zinc finger protein 878)
- ZYG11A (zyg-11 family member A, cell cycle regulator)

Weak evidence from HITS-CLIP, PMID 23706177 (9):
- ABI2 (abl interactor 2)
- FAM227A (family with sequence similarity 227 member A)
- MUC20 (mucin 20, cell surface associated)
- RAB11FIP1 (RAB11 family interacting protein 1)
- RAB42 (RAB42, member RAS oncogene family)
- RMND1 (required for meiotic nuclear division 1 homolog)
- WDR73 (WD repeat domain 73)
- ZNF431 (zinc finger protein 431)
- ZNF852 (zinc finger protein 852)

Weak evidence from HITS-CLIP, PMID 23824327 (61):
- ARGFX (arginine-fifty homeobox)
- BHMT2 (betaine--homocysteine S-methyltransferase 2)
- CAPZA2 (capping actin protein of muscle Z-line subunit alpha 2)
- CD99 (CD99 molecule (Xg blood group))
- CFAP298 (cilia and flagella associated protein 298)
- CPT1A (carnitine palmitoyltransferase 1A)
- CYP27C1 (cytochrome P450 family 27 subfamily C member 1)
- DENND5B (DENN domain containing 5B)
- DPY19L4 (dpy-19 like 4)
- DUXA (double homeobox A)
- ERGIC1 (endoplasmic reticulum-golgi intermediate compartment 1)
- FBXO48 (F-box protein 48)
- GATAD1 (GATA zinc finger domain containing 1)
- GOLGA2 (golgin A2)
- GRM6 (glutamate metabotropic receptor 6)
- ICA1L (islet cell autoantigen 1 like)
- INTS7 (integrator complex subunit 7)
- KREMEN1 (kringle containing transmembrane protein 1)
- LNPK (lunapark, ER junction formation factor)
- LRRC47 (leucine rich repeat containing 47)
- LRRC58 (leucine rich repeat containing 58)
- MACC1 (MET transcriptional regulator MACC1)
- MAPK1 (mitogen-activated protein kinase 1)
- MARCHF3 (membrane associated ring-CH-type finger 3)
- METTL21A (methyltransferase 21A, HSPA lysine)
- MTO1 (mitochondrial tRNA translation optimization 1)
- NFRKB (nuclear factor related to kappaB binding protein)
- NME6 (NME/NM23 nucleoside diphosphate kinase 6)
- NODAL (nodal growth differentiation factor)
- PCLAF (PCNA clamp associated factor)
- PLCE1 (phospholipase C epsilon 1)
- POLR3F (RNA polymerase III subunit F)
- POPDC2 (popeye domain cAMP effector 2)
- PRKD2 (protein kinase D2)
- PRPF38A (pre-mRNA processing factor 38A)
- RAB10 (RAB10, member RAS oncogene family)
- RANGAP1 (Ran GTPase activating protein 1)
- RASGRP3 (RAS guanyl releasing protein 3)
- RDH13 (retinol dehydrogenase 13)
- RNF14 (ring finger protein 14)
- RPL7L1 (ribosomal protein L7 like 1)
- SACK1F (scaffolding CK1 anchoring protein F)
- SIK2 (salt inducible kinase 2)
- STAT3 (signal transducer and activator of transcription 3)
- STX7 (syntaxin 7)
- SYNJ2BP (synaptojanin 2 binding protein)
- TAS2R5 (taste 2 receptor member 5)
- TCHP (trichoplein keratin filament binding)
- TENT5B (terminal nucleotidyltransferase 5B)
- TLCD2 (TLC domain containing 2)
- TMEM106B (transmembrane protein 106B)
- TPST2 (tyrosylprotein sulfotransferase 2)
- TTC38 (tetratricopeptide repeat domain 38)
- WDR53 (WD repeat domain 53)
- WNT2B (Wnt family member 2B)
- YIPF4 (Yip1 domain family member 4)
- ZMYM4 (zinc finger MYM-type containing 4)
- ZNF382 (zinc finger protein 382)
- ZNF417 (zinc finger protein 417)
- ZNF454 (zinc finger protein 454)
- ZNF621 (zinc finger protein 621)

Weak evidence from HITS-CLIP, PMID 24906430 (5):
- RNF149 (ring finger protein 149)
- RRP36 (ribosomal RNA processing 36)
- MCTS1 (MCTS1 re-initiation and release factor)
- SLC60A2 (solute carrier family 60 member 2)
- ZKSCAN1 (zinc finger with KRAB and SCAN domains 1)

Weak evidence from HITS-CLIP, PMID 27418678 (7):
- FDFT1 (farnesyl-diphosphate farnesyltransferase 1)
- MRPS10 (mitochondrial ribosomal protein S10)
- MGAT5 (alpha-1,6-mannosylglycoprotein 6-beta-N-acetylglucosaminyltransferase)
- CYB5R4 (cytochrome b5 reductase 4)
- DCPH1 (damage control phosphatase 1)
- SP2 (Sp2 transcription factor)
- ZNF257 (zinc finger protein 257)

Weak evidence from PAR-CLIP, PMID 20371350 (11):
- C3orf62 (chromosome 3 open reading frame 62)
- INTS15 (integrator complex subunit 15)
- KLF13 (KLF transcription factor 13)
- LETMD1 (LETM1 domain containing 1)
- NPTXR (neuronal pentraxin receptor)
- PARK7 (Parkinsonism associated deglycase)
- PEDS1 (plasmanylethanolamine desaturase 1)
- PEDS1-UBE2V1 (PEDS1-UBE2V1 readthrough)
- PRIM1 (DNA primase subunit 1)
- SLC35D4 (solute carrier family 35 member D4)
- UBE2V1 (ubiquitin conjugating enzyme E2 V1)

Weak evidence from PAR-CLIP, PMID 21572407 (4):
F2RL3, HSPA4L, MASTL, MYO1C

Weak evidence from PAR-CLIP, PMID 22012620 (15):
CCDC174, CLPP, FHDC1, HAUS3, MLLT10, MPLKIP, SIGLEC10, SLC9A7, TGFBR2, TM7SF3, TMC7, TPM4, TRIM13, TXK, ZNF135

Weak evidence from PAR-CLIP, PMID 22100165 (2):
CBX5, THUMPD3

Weak evidence from PAR-CLIP, PMID 22291592 (1):
- KCNC3 (potassium voltage-gated channel subfamily C member 3)

Weak evidence from PAR-CLIP, PMID 23446348 (102):
- SLC35F6 (solute carrier family 35 member F6)
- MOB4 (MOB family member 4, phocein)
- NCAPD2 (non-SMC condensin I complex subunit D2)
- NKD1 (NKD inhibitor of Wnt signaling pathway 1)
- DARS2 (aspartyl-tRNA synthetase 2, mitochondrial)
- SIGLEC11 (sialic acid binding Ig like lectin 11)
- NPFFR1 (neuropeptide FF receptor 1)
- ZNF865 (zinc finger protein 865)
- SLC1A5 (solute carrier family 1 member 5)
- KPNA6 (karyopherin subunit alpha 6)
- ATM (ATM serine/threonine kinase)
- FOS (Fos proto-oncogene, AP-1 transcription factor subunit)
- PRPF4 (pre-mRNA splicing tri-snRNP complex factor PRPF4)
- CREB1 (cAMP responsive element binding protein 1)
- EFCAB11 (EF-hand calcium binding domain 11)
- RTL8A (retrotransposon Gag like 8A)
- MRPL52 (mitochondrial ribosomal protein L52)
- ABHD15 (abhydrolase domain containing 15)
- ESR2 (estrogen receptor 2)
- CHST6 (carbohydrate sulfotransferase 6)
- FBXO6 (F-box protein 6)
- FIG4 (FIG4 phosphoinositide 5-phosphatase)
- HYCC2 (hyccin PI4KA lipid kinase complex subunit 2)
- CYP20A1 (cytochrome P450 family 20 subfamily A member 1)
- IMPA1 (inositol monophosphatase 1)
- QRFPR (pyroglutamylated RFamide peptide receptor)
- HSPE1-MOB4 (HSPE1-MOB4 readthrough)
- SMIM14 (small integral membrane protein 14)
- CEP78 (centrosomal protein 78)
- IVD (isovaleryl-CoA dehydrogenase)
- DIS3L (DIS3 like exosome 3'-5' exoribonuclease)
- MED16 (mediator complex subunit 16)
- IFT38 (intraflagellar transport 38)
- LSM3 (LSM3 homolog, U6 small nuclear RNA and mRNA degradation associated)
- NINJ1 (ninjurin 1)
- GALNT6 (polypeptide N-acetylgalactosaminyltransferase 6)
- AQR (aquarius intron-binding spliceosomal factor)
- YIPF5 (Yip1 domain family member 5)
- FMC1 (formation of mitochondrial complex V assembly factor 1)
- CIAO1 (cytosolic iron-sulfur assembly component 1)
- ZNF277 (zinc finger protein 277)
- CCL5 (C-C motif chemokine ligand 5)
- TLK2 (tousled like kinase 2)
- SACK1D (scaffolding CK1 anchoring protein D)
- DSTYK (dual serine/threonine and tyrosine protein kinase)
- COMTD1 (catechol-O-methyltransferase domain containing 1)
- NT5C2 (5'-nucleotidase, cytosolic II)
- TRIM58 (tripartite motif containing 58)
- ANKRD62 (ankyrin repeat domain 62)
- ZNF563 (zinc finger protein 563)
- PLPBP (pyridoxal phosphate binding protein)
- ZNF730 (zinc finger protein 730)
- NKAP (NFKB activating protein)
- MEAK7 (MTOR associated protein MEAK7)
- ISY1 (ISY1 spliceosome associated protein)
- KCTD21 (potassium channel tetramerization domain containing 21)
- COG7 (component of oligomeric golgi complex 7)
- RESF1 (retroelement silencing factor 1)
- CLDN19 (claudin 19)
- ZNF565 (zinc finger protein 565)
- IL6R (interleukin 6 receptor)
- CLK4 (CDC like kinase 4)
- EIF4E (eukaryotic translation initiation factor 4E)
- RBM4B (RNA binding motif protein 4B)
- ZNF491 (zinc finger protein 491)
- TRUB2 (TruB pseudouridine synthase family member 2)
- INTU (inturned planar cell polarity protein)
- VDR (vitamin D receptor)
- AHI1 (Abelson helper integration site 1)
- MINDY2 (MINDY lysine 48 deubiquitinase 2)
- RPL4 (ribosomal protein L4)
- BCAS4 (breast carcinoma amplified sequence 4)
- PHLDA3 (pleckstrin homology like domain family A member 3)
- KPNA1 (karyopherin subunit alpha 1)
- TMEM59 (transmembrane protein 59)
- IPO9 (importin 9)
- SNAP47 (synaptosome associated protein 47)
- C3 (complement C3)
- SLC16A10 (solute carrier family 16 member 10)
- KCNA7 (potassium voltage-gated channel subfamily A member 7)
- KCNK6 (potassium two pore domain channel subfamily K member 6)
- PAICS (phosphoribosylaminoimidazole carboxylase and phosphoribosylaminoimidazolesuccinocarboxamide synthase)
- FAM89A (family with sequence similarity 89 member A)
- PSD4 (pleckstrin and Sec7 domain containing 4)
- CD36 (CD36 molecule (CD36 blood group))
- LAMP2 (lysosome associated membrane protein 2)
- STAR (steroidogenic acute regulatory protein)
- NR2F6 (nuclear receptor subfamily 2 group F member 6)
- CAVIN1 (caveolae associated protein 1)
- CEP76 (centrosomal protein 76)
- TRPM1 (transient receptor potential cation channel subfamily M member 1)
- ZNF514 (zinc finger protein 514)
- NEK8 (NIMA related kinase 8)
- RAB3IP (RAB3A interacting protein)
- C1orf50 (chromosome 1 open reading frame 50)
- LSM11 (LSM11, U7 small nuclear RNA associated)
- ZFP14 (ZFP14 zinc finger protein)
- PBLD (phenazine biosynthesis like protein domain containing)
- RAB11FIP4 (RAB11 family interacting protein 4)
- ATP5MC1 (ATP synthase membrane subunit c locus 1)
- XIAP (X-linked inhibitor of apoptosis)
- ICMT (isoprenylcysteine carboxyl methyltransferase)

Weak evidence from PAR-CLIP, PMID 23592263 (10):
EIF4G2 FHL2 GABRB1 PPIF S1PR3 SLC16A1 THSD4 TMEM64 VPS72 ZSCAN25

Weak evidence from PAR-CLIP, PMID 24398324 (3):
- SYPL1 (synaptophysin like 1)
- COL23A1 (collagen type XXIII alpha 1 chain)
- BTG2 (BTG anti-proliferation factor 2)

Weak evidence from PAR-CLIP, PMID 26701625 (5):
CLDN7 GRB2 NONO SETD5 SLC25A6

Weak evidence from PAR-CLIP, PMID 27292025 (18):
- AGO4 (argonaute RISC component 4)
- C15orf40 (chromosome 15 open reading frame 40)
- DUSP18 (dual specificity phosphatase 18)
- GIPC1 (GIPC PDZ domain containing family member 1)
- GMEB1 (glucocorticoid modulatory element binding protein 1)
- METTL2B (methyltransferase 2B, tRNA N3-cytidine)
- PMEPA1 (prostate transmembrane protein, androgen induced 1)
- PROSER2 (proline and serine rich 2)
- PROSER3 (proline and serine rich 3)
- SLC12A6 (solute carrier family 12 member 6)
- SLC43A2 (solute carrier family 43 member 2)
- SPIB (Spi-B transcription factor)
- TIGD2 (tigger transposable element derived 2)
- TLR10 (toll like receptor 10)
- TPMT (thiopurine S-methyltransferase)
- TXNL4A (thioredoxin like 4A)
- WASF2 (WASP family member 2)
- ZNF70 (zinc finger protein 70)

microRNA: hsa-miR-4438
